Curated chemical-gene interactions, Comparative Toxicogenomics Database
Organism: organism not stated

Interactions in context:
- the compound inhibits the reaction [(1R-(exo,exo))-3-(4-fluorophenyl)-8-methyl-8- azabicyclo(3.2.1)octane-2-carboxylic acid, methyl ester binds to SLC6A3 protein] (PMID 23933243)

Compound: aroclor 1260 (MeSH C026987)
